Calcium/calmodulin-dependent protein kinase type II subunit delta (gene CAMK2D, UniProt Q13557, HMDBP01469, locus 4q26); also called CaM kinase II subunit delta, CaMK-II subunit delta

Organism: Homo sapiens
Type: enzyme
EC: 2.7.11.17
General function: Involved in calmodulin-dependent protein kinase activity
Specific function: CaM-kinase II (CAMK2) is a prominent kinase in the central nervous system that may function in long-term potentiation and neurotransmitter release
Domains: Pkinase (PF00069), CaMKII_AD (PF08332)

Associated metabolites:
Calcium; Adenosine triphosphate; ADP; ryanodine

Gene Ontology:
Function: calmodulin-dependent protein kinase activity; calmodulin binding; adenyl ribonucleotide binding; protein kinase activity; protein serine/threonine kinase activity; transferase activity, transferring phosphorus-containing groups; transferase activity; catalytic activity; binding; atp binding; adenyl nucleotide binding; protein binding; nucleoside binding; purine nucleoside binding; kinase activity
Process: metabolic process; cellular metabolic process; phosphorylation; protein amino acid phosphorylation; phosphate metabolic process; phosphorus metabolic process

References:
PMID 15489334, PMID 18691976, PMID 19369195, PMID 17081983, PMID 19413330, PMID 18318008, PMID 17344846, PMID 17192257, PMID 10819240, PMID 9060999, PMID 10189359